SAP30: pathway-derived functional interactions
Reactome functional interaction network. Organism: Homo sapiens.

SAP30 acts on [activation] GLI3.
SAP30 acts on [catalysis] H3-3A, H3C1, H3C15, H4C1.
SAP30 inhibits (-) [inhibition, same complex, shared input] SMAD2, SMAD4.
SAP30 inhibits (-) [inhibition] GLI1, SMAD3.
SAP30 inhibits (-) and is acted on by [activation, inhibition] ARRB2, CITED1, CREBBP, EP300, SMO.
SAP30 is functionally linked, without direction, to [same complex, same reaction, shared input] HDAC1, HDAC2, RBBP4, RBBP7, SAP18.
SAP30 is functionally linked, without direction, to [same complex, same reaction] ARID4A, ARID4B, BRMS1, SAP30L, SUDS3.
SAP30 is functionally linked, without direction, to [same complex, shared input] BAZ2A, DNMT1, DNMT3B, MAX, MXD1, NCOR1, SIN3A, SIN3B, SMARCA5, SUFU, UBE3A, YY1.
SAP30 is functionally linked, without direction, to [same complex] CTBP1, MECP2, SAP130, SAP30BP, SKI, SKIL, TGIF1, ZNFX1.
SAP30 is functionally linked, without direction, to [same reaction] CHD3, CHD4, HMG20B, KDM1A, MBD3, MTA1, MTA2, MTA3, PHF21A, RCOR1, REST.
SAP30 is functionally linked, without direction, to [shared input] TTF1.